SynGO synapse annotation of Rpl30
Organism: Mus musculus
Type: Gene Ontology causal activity model
Rationale: The protein co-purifies with post-synaptic densities in a purification scheme starting from juvenile mouse hippocampus, and is identified by mass spectrometry. 13/11/2017 Pim - The protein is listed in Sup.Table S12 tab "High-confidence PSD".. Experimental description: "juvenile mouse hippocampus"
Gene products: Rpl30

Annotated activities:
1. activity of Rpl30 [cell fractionation, mass spectrometry: PMID 25211037]
   occurs in: postsynaptic density (part of hippocampal formation) [PMID 25211037]